Type: protein
Organism: Homo sapiens

Curated causal relations that act on it:
1. APOC2 (Apolipoprotein C-II) up-regulates the activity of [this protein] (indirect).
  Evidence (PMID 19956660; Homo sapiens; Regulation): Triglycerides in VLDL are hydrolyzed by [this protein], which in turn is activated by apolipoprotein CII on the surface but inhibited by apolipoprotein CIII.
2. INS (Insulin) up-regulates the activity of [this protein] (indirect).
  Evidence (PMID 21966368; Homo sapiens; Regulation): Insulin has a major effect on [this protein] regulation in adipose tissue since in mature adipocytes insulin not only increases the level of [this protein] mRNA but also regulates [this protein] activity through both posttranscriptional and posttranslational mechanisms
3. PPARA (Peroxisome proliferator-activated receptor alpha) up-regulates the activity of [this protein] (indirect).
  Evidence (PMID 16511610; Homo sapiens; Regulation): The effect of fibrates on the metabolism of triglyceride-rich lipoproteins is due to a PPAR-alpha-dependent stimulation of [this protein] and of apolipoprotein (apo)A-V and to an inhibition of apoC-III expression, whereas the increase in plasma HDL-cholesterol depends partly on an overexpression of apoA-I and apoA-II.
4. APOA5 (Apolipoprotein A-V) up-regulates the activity of [this protein] by binding.
  Evidence (PMID 21773006; Homo sapiens; Regulation): Apo A5 binds to and enhances the activity of [this protein] ([this protein]) enzyme
5. CRP (C-reactive protein) increases the expression of [this protein] by transcriptional regulation (indirect).
  Evidence (PMID 18708524; Homo sapiens; Regulation of expression): C-reactive protein enhances macrophage [this protein] expression.
6. INS (Insulin) increases the expression of [this protein] by transcriptional regulation (indirect).
  Evidence (PMID 21966368; Homo sapiens, adipose tissue; Regulation): Insulin has a major effect on [this protein] regulation in adipose tissue since in mature adipocytes insulin not only increases the level of [this protein] mRNA but also regulates [this protein] activity through both posttranscriptional and posttranslational mechanisms
7. TGFB1 (Transforming growth factor beta-1 proprotein) increases the expression of [this protein] by transcriptional regulation (indirect).
  Evidence (PMID 11742878; Mus musculus, macrophage; Regulation of expression): TGF-β1 inhibited gene expression and cell surface activity of [this protein]. TGF-β1 did not have an effect on [this protein] activity when it was added directly to the [this protein] activity assay (data not shown); however, as shown in the Table, TGF-β1 significantly reduced [this protein] mRNA by 55.0%
8. APOC3 (Apolipoprotein C-III) down-regulates the activity of [this protein] (indirect).
  Evidence (PMID 17315402; Homo sapiens; Regulation): Apolipoprotein CIII inhibits the [this protein].
9. IFNA10 (Interferon alpha-10) down-regulates the activity of [this protein] (indirect).
  Evidence (PMID 1632769; Mus musculus, NIH-3T3 cell; Regulation): Interleukin-1 and interferon-alpha and gamma induce lipolysis and decrease [this protein] activity but do not stimulate much PG production. These results demonstrate that cytokines enhance lipolysis and decrease [this protein] activity in 3T3 adipocytes by a PG independent mechanism.
10. IL1B (Interleukin-1 beta) down-regulates the activity of [this protein] (indirect).
  Evidence (PMID 1572904; Homo sapiens; Regulation): IL-1 beta also depressed adipoconversion, inhibited markedly [this protein] activity, and partially reduced GPDH activity.
11. PRL (Prolactin) down-regulates the activity of [this protein] (indirect).
  Evidence (PMID 12679477; Homo sapiens; Regulation): PRL inhibits [this protein] activity in human white adipose tissue
12. IFNG (Interferon gamma) represses the expression of [this protein] by transcriptional regulation (indirect).
  Evidence (PMID 2114181; Homo sapiens, macrophage; Regulation): Interferon-gamma inhibits [this protein] in human monocyte-derived macrophages. The data indicate that IFN-gamma is inhibiting macrophage [this protein] at least in part via a reduction of [this protein] synthesis
  Evidence (PMID 10909770; Mus musculus, J774.2 cell; Regulation of expression): The suppression of [this protein] expression in J774.2 macrophages by IFN-gamma and TNF-alpha is mediated at the transcriptional level.
13. TNF (Tumor necrosis factor) represses the expression of [this protein] by transcriptional regulation (indirect).
  Evidence (PMID 3063839; Homo sapiens; Regulation of expression): Cytokines, notably TNF and IL-1, suppress synthesis of [this protein] which decreases the rate of TGFA clearance.
  Evidence (PMID 16106106; Homo sapiens; Regulation): TNF-α and IL-6 inhibit [this protein]

Regulated entity: LPL
Identifier: P06858
Protein name: Lipoprotein lipase